Organism: Salmonella gallinarum (strain 287/91 / NCTC 13346)

Sub-pathway: phosphatidate from CDP-diacylglycerol
Step 1 of 1: CDP-diacylglycerol pyrophosphatase, gene cdh (SG3357), UniProt B5RFA7, EC 3.6.1.26
  a CDP-1,2-diacyl-sn-glycerol + H2O = a 1,2-diacyl-sn-glycero-3-phosphate + CMP + 2 H(+) [RHEA:15221]
  Location: Cell inner membrane; Single-pass membrane protein
  Evidence for the pathway: by sequence model

Pathway: CDP-diacylglycerol degradation (phospholipid metabolism) in Salmonella gallinarum (strain 287/91 / NCTC 13346).
